Fusidic Acid
Rattus norvegicus, Comparative Toxicogenomics Database, MeSH D005672

Fusidic Acid results in decreased activity of protein:
- Abcb11 (PMID 12106615)

Interactions in context:
- Fusidic Acid results in decreased expression of and results in decreased activity of ABCC2 protein (PMID 12106615)
- Fusidic Acid inhibits the reaction [SLCO1A4 protein results in increased uptake of Rosuvastatin Calcium] (PMID 26888941)
- Fusidic Acid inhibits the reaction [SLCO1B2 protein results in increased uptake of Rosuvastatin Calcium] (PMID 26888941)

Effects on cell and tissue processes:
- Fusidic Acid results in decreased xenobiotic metabolic process, in Serum (PMID 26888941)
- [Fusidic Acid results in decreased xenobiotic metabolic process] which results in increased abundance of Rosuvastatin Calcium, in Serum (PMID 26888941)
